CDKL2 (Homo sapiens): relations recorded in PhosphoSitePlus

CDKL2 controls phosphorylation of MAP1S [PMID 17287340, 21983960, 24719451, 30266825, 34605059].